Reaction: a lyso-ornithine lipid + an acyl-[acyl-carrier protein] = an ornithine lipid + a soluble [acyl-carrier protein]
Not balanced or not checked.
Compounds:
- a lyso-ornithine lipid (MNXM12147; metacycM:LYSO-ORNITHINE-LIPIDS), C9H17N2O4*, charge 0, SMILES [*]C[C@@H](O)CC(=O)N[C@@H](CCC[NH3+])C(=O)[O-]
- an acyl-[acyl-carrier protein] (MNXM729093; metacycM:ACYL-ACP), C15H24N3O9PS*3, charge -1, SMILES [*]N[C@@H](COP(=O)([O-])OCC(C)(C)[C@@H](O)C(=O)NCCC(=O)NCCSC([*])=O)C([*])=O
- an ornithine lipid (MNXM732251; metacycM:ORNITHINE-LIPIDS), C11H18N2O5*2, charge 0, SMILES [*]CC(=O)O[C@H](C[*])CC(=O)N[C@@H](CCC[NH3+])C(=O)[O-]
- a soluble [acyl-carrier protein] (MNXM740695; metacycM:ACP), C14H25N3O8PS*2, charge -1, SMILES [*]N[C@@H](COP(=O)([O-])OCC(C)(C)[C@@H](O)C(=O)NCCC(=O)NCCS)C([*])=O

The same reaction in each source database:
- MetaCyc: a lyso-ornithine lipid + an acyl-[acyl-carrier protein] => an ornithine lipid + a soluble [acyl-carrier protein]

Names: lyso-ornithine lipid O-acyltransferase
EC numbers: 2.3.1.270 (lyso-ornithine lipid O-acyltransferase)
Source identifiers: MetaCyc RXN-12432
MetaNetX MNXR117552
